Pathway figure: Ubiquitin-like protein activation by E1 enzymes: the apex for downstream signalling pathways
Paper: Ubiquitin-like protein activation by E1 enzymes: the apex for downstream signalling pathways. Brenda A. Schulman, et al. Nat Rev Mol Cell Biol. ;10(5):319-331. PMC2712597, Figure 1
Candidate Homo sapiens genes, from OCR of the figure and alias matching: ISG15, UBA6, NEDD8, SUMO3, SUMO1, UFM1, ATG12, GABARAPL3, GABARAP, ATG7, GABARAPL2, ATG3

Caption: a | The canonical conjugation pathway for ubiquitin (Ub). The E1 enzyme ubiquitin activating enzyme 1 (UBA1) reacts with ubiquitin to form a ubiquitin-adenylate intermediate. Ubiquitin is transferred to a Cys in the catalytic domain of UBA1 to form the activated ubiquitin~UBA1 complex. A second molecule of ubiquitin binds to the adenylation domain and is converted to ubiquitin-adenylate. The doubly loaded E1 complex is then recognized by a cognate E2 ubiquitin conjugating enzyme, which receives ubiquitin to form a ubiquitin-charged E2. E2s recognize E3s that are associated with substrates and transfer ubiquitin to the substrate. Multiple cycles of binding to charged E2s leads to the formation of ubiquitin chains, which are recognized by the 26S Proteasome, facilitating substrate degradation. b | Enzymatic mechanism of the ubiquitin activation and conjugation cycle. E1 – UBA1; Ub(A) – ubiquitin associated noncovalently at the adenylation active site; Ub(T) – ubiquitin covalently linked to the catalytic Cys of UBA1 through a thioester bond. c |The pathways that employ ubiquitin-like proteins (UBLs) (yellow) are arranged around the phylogenetic tree for the 17 UBLs that are known to be conjugated to other molecules via their carboxyl-terminal Gly residue. E1 proteins (purple) for specific UBLs can be monomeric (UBA1, UBA6, UBE1L), heterodimeric (UBA2/SAE1, UBA3/APPBP1), or homodimeric (UBA4, ATG7, and likely UBA5). E2 proteins (green) associate with E1 proteins and receive the activated UBL via a trans-thioesterification reaction. E2s then transfer their UBLs to substrates (orange), typically via association is an E3 ubiquitin ligase.
